Candidate Homo sapiens genes, from OCR of the figure and alias matching: BCR, BLNK, MAP4K1, STAU1, TRIM25, ABCF1, VCAM1, TRAF3, IFIT3, UBE2F, MAVS, TRAF6, TBK1, IRF3
Candidate Mus musculus genes, from OCR of the figure and alias matching: Bcr, Blnk, Map4k1, Stau1, Trim25, Abcf1, Vcam1, Traf3, Ifit3, Ube2f, Ds, Rig1, Mavs, Traf6, Tbk1, Irf3

Caption: A family of proteins linked by the FPL-motif is involved in inflammation. Schematic representation of the interactions between proteins of the FPL-motif family, the E3 ubiquitin ligase TRIM25, and proteins of the adaptive (left pathway) and innate (right pathway) immune response pathways. TRIM25 activates the RIG1 pathway of the innate immune response via K63-ubiquitination of RIG1 and TRAF6. On the other hand, TRIM25 causes the degradation of MAP4K1, an inhibitor of the adaptive immune response via the T-cell (TCR) and B-cell (BCR) receptor pathways. It also degrades STAU155. Through competition for dsRNA binding, STAU155 prevents the activation of proteins of the innate immune response, such as MDA5 and PKR. STAU155 also up- or downregulates the expression of multiple mRNAs coding for proteins of the inflammatory and immune response pathways. For example, the STAU155-mediated upregulation of IFIT3 and netrin-1 leads to enhanced immune response via the activation of the MAVS pathway and inflammation, respectively. TRIM25 also targets other proteins (in red). Whether it activates (K63-ubi) or degrades (K48-ubi) these proteins is still unresolved. UBE2F activates the NF-κB pathway and interferon production by K63-ubiquitination of TRAF6. ABCF1 enhances anti-inflammatory response by K63-ubiquitination-mediated activation of TRAF3. In turn, NF-κB binds the promotor of the VCAM1 and GRP83 genes and upregulates their expression.
Paper: A Degradation Motif in STAU1 Defines a Novel Family of Proteins Involved in Inflammation. Yulemi Gonzalez Quesada, et al. Int J Mol Sci. 2022 Oct;23(19):11588. PMC9569955, F7
Pathway figure: Degradation Motif in STAU1 Defines a Novel Family of Proteins Involved in Inflammation
